Protein lipoylation via endogenous pathway in Paracidovorax citrulli (strain AAC00-1) (Acidovorax citrulli)

Class: Protein modification

Sub-pathway: protein N(6)-(lipoyl)lysine from octanoyl-[acyl-carrier-protein]
Step 1 of 2: Octanoyltransferase, gene lipB (Aave_0363), UniProt A1TJ32, EC 2.3.1.181
  octanoyl-[ACP] + L-lysyl-[protein] = N(6)-octanoyl-L-lysyl-[protein] + holo-[ACP] + H(+) [RHEA:17665]
  Location: Cytoplasm
  Evidence for the pathway: by sequence model
Step 2 of 2: Lipoyl synthase, gene lipA (Aave_0362), UniProt A1TJ31, EC 2.8.1.8
  [[Fe-S] cluster scaffold protein carrying a second [4Fe-4S](2+) cluster] + N(6)-octanoyl-L-lysyl-[protein] + 2 oxidized [2Fe-2S]-[ferredoxin] + 2 S-adenosyl-L-methionine + 4 H(+) = [[Fe-S] cluster scaffold protein] + N(6)-[(R)-dihydrolipoyl]-L-lysyl-[protein] + 4 Fe(3+) + 2 hydrogen sulfide + 2 5'-deoxyadenosine + 2 L-methionine + 2 reduced [2Fe-2S]-[ferredoxin] [RHEA:16585]
  Cofactors: [4Fe-4S] cluster
  Location: Cytoplasm
  Function: Catalyzes the radical-mediated insertion of two sulfur atoms into the C-6 and C-8 positions of the octanoyl moiety bound to the lipoyl domains of lipoate-dependent enzymes, thereby converting the octanoylated domains into lipoylated derivatives.
  Evidence for the pathway: by sequence model
